MNXR204965: reaction in the MetaNetX namespace

Reaction: glycolate (MNXM222) + a 2-demethylmenaquinone (MNXM739528) = 2-demethylmenaquinol-8 (MNXM558) + glyoxylate (MNXM69)
Not balanced or not checked.
Compounds:
- glycolate (MNXM222; chebi:29805), C2H3O3, charge -1, SMILES O=C([O-])CO
- a 2-demethylmenaquinone (MNXM739528; chebi:28192), C15H14O2, charge 0, SMILES CC(C)=CCC1=CC(=O)C2=CC=CC=C2C1=O
- 2-demethylmenaquinol-8 (MNXM558; chebi:61873), C50H72O2, charge 0, SMILES CC(C)=CCC/C(C)=C/CC/C(C)=C/CC/C(C)=C/CC/C(C)=C/CC/C(C)=C/CC/C(C)=C/CC/C(C)=C/CC1=CC(O)=C2C=CC=CC2=C1O
- glyoxylate (MNXM69; chebi:36655), C2HO3, charge -1, SMILES O=CC(=O)[O-]

The same reaction in each source database:
- VMH GLYCTO4: 2-Demethylmenaquinone 8 + glycolate => glyoxylate + 2-Demethylmenaquinol 8
